Organism: Limosilactobacillus reuteri (strain DSM 20016) (Lactobacillus reuteri)

Sub-pathway: D-glyceraldehyde 3-phosphate and glycerone phosphate from D-glucose
Step 2 of 4: Glucose-6-phosphate isomerase, gene pgi (Lreu_0420), UniProt A5VIL5, EC 5.3.1.9
  alpha-D-glucose 6-phosphate = beta-D-fructose 6-phosphate [RHEA:11816]
  Location: Cytoplasm
  Function: Catalyzes the reversible isomerization of glucose-6-phosphate to fructose-6-phosphate.
  Evidence for the pathway: by sequence model

Pathway: glycolysis (carbohydrate degradation) in Limosilactobacillus reuteri (strain DSM 20016) (Lactobacillus reuteri).
